Caption: Excitation/contraction energetics coupling in hypertrophic cardiomyopathy cardiomyocytes. Left, HCM-causing mutations lead to higher myofilament ATPase-activity in cardiomyocytes, thereby enhancing cellular [ADP]. Defective CK and mitochondria function are unable to rapidly regenerate ATP. Elevated [ADP] leads to high myofilament Ca2+-sensitivity and Ca2+-buffering (sticky myofilaments, designed as a fishnet trapping Ca2+ at the myofilaments). Right, Zoomed view of the creatine (Cr)/phosphocreatine (PCr) export pathway in HCM cardiomyocytes. Impaired mitochondrial function in concert with reduced CK function and low PCr amount limits the capacity of the Cr-PCr pathway to buffer ATP, leading to ADP accumulation at the myofilaments. Color images are available online.
Paper: Hypertrophic Cardiomyopathy: A Vicious Cycle Triggered by Sarcomere Mutations and Secondary Disease Hits. Paul J.M. Wijnker, et al. Antioxid Redox Signal. 2019 Aug 1;31(4):318-358. PMC6602117, FIG. 7.
Pathway figure: Hypertrophic Cardiomyopathy: A Vicious Cycle Triggered by Sarcomere Mutations and Secondary Disease Hits
